# CD2
Organism: Homo sapiens
Protein name: T-cell surface antigen CD2

Receptors in cell-cell communication lists:
1. CD48 (CD48 antigen): listed by Baccin 2019 (via LIANA), ConnectomeDB2025, connectomeDB2020; most lists have ligand and receptor the other way round; plasma membrane ligand; inferred from the human pair; PMID 26794910, 12356317
2. CD53 (Leukocyte surface antigen CD53): listed by Cellinker (via LIANA), NicheNet v2
3. NLGN3 (Neuroligin-3): listed by Cellinker (via LIANA), NicheNet v2
4. CD4 (T-cell surface glycoprotein CD4): listed by NicheNet v1; predicted
5. CD58 (Lymphocyte function-associated antigen 3): listed by ConnectomeDB2025; most lists have ligand and receptor the other way round; PMID 29904386, 7520278
6. CD59 (CD59 glycoprotein): listed by ConnectomeDB2025; most lists have ligand and receptor the other way round; PMID 1385156
7. PTPRC (Receptor-type tyrosine-protein phosphatase C): listed by NicheNet v1; predicted